# Oripavine
KEGG compound C06175

[Properties]
  Formula: C18H19NO3
  Exact mass: 297.1365
  Mol weight: 297.35

[Reactions]
  Oripavine + 2-Oxoglutarate + Oxygen <=> Morphinone + Formaldehyde + Succinate + CO2 (R03698, EC 1.14.11.31)
  Thebaine + 2-Oxoglutarate + Oxygen <=> Oripavine + Formaldehyde + Succinate + CO2 (R05127, EC 1.14.11.32)

[Pathways]
  Isoquinoline alkaloid biosynthesis (map00950)
  Metabolic pathways (map01100)
  Biosynthesis of secondary metabolites (map01110)

[Modules]
  Morphine biosynthesis, (S)-reticuline => morphine (M00944)

[Classification]
  Phytochemical compounds > Alkaloids > Alkaloids derived from tyrosine > Isoquinoline alkaloids
  Narcotics and psychotropics in Japan [br08308.html] > Narcotics by Cabinet Order Article 1 (163 substances)

[Cross-references]
  CAS: 467-04-9
  PubChem: 8426
  KNApSAcK: C00028775
  NIKKAJI: J12.064B
